# HutC regulon

Organism: Pseudoalteromonas tunicata D2
Source: RegPrecise 3
Regulator type: Transcription factor
Size: 2 genes in 2 operons
Method: comparative genomics reconstruction; positions are relative to the first gene's start codon

Regulated operons:
- hutC. Site: CGGCTTGTATATACAATACT at -69 (score 5.1). Genes: hutC (PTD2_07449): Histidine utilization repressor, GntR family.
- hutI. Site: AGTATTGTATATACAAGCCG at -68 (score 5.1). Genes: hutI (PTD2_07454): Imidazolonepropionase (EC 3.5.2.7).

Biological process: Histidine utilization
Effector: cis-Urocanic acid
Regulator family: GntR/Others
Regulator locus tag: PTD2_07449
Regulog: HutC - Alteromonadales
